Curated chemical-gene interactions, Comparative Toxicogenomics Database
Organism: Rattus norvegicus

The compound results in increased expression of mRNA:
- Aldh1a3, Ass1, C3, Cndp1, Ctse, Cx3cl1, Cxcl6, Gdf15, Ifitm3, Itga1, Klhl24, Lcn2, Mex3b, Mmp13, Mmp3, Nedd9, Prss23, Rnf128, Smpd3, St6gal1, Sult1b1, Ubd (PMID 24172598)

The compound results in decreased expression of mRNA:
- Acss2, Egr1, Elovl6, Fgfbp1, Hsd17b7, Idi1, Igfbp6, Scrn1, Serpinb2, Tgfbi, Tp63, Trib3, Zc3h13 (PMID 24172598)

Compound: 3,4-dichloroaniline (MeSH C014464)
